The cross-talk between extracellular and intracellular progesterone signaling pathways in female reproductive behavior
Progesterone Signaling Mechanisms in Brain and Behavior. Shaila K. Mani, et al. Front Endocrinol (Lausanne). 2012;3:7. PMC3355960, F1

A schematic representation of the cross-talk between extracellular and intracellular progesterone signaling pathways in female reproductive behavior. Classical mechanism of action by progesterone- and ring-A class of progestins, mediated by nuclear PRs, promotes interactions with coactivators, and plays a predominant role. Progesterone effects mediated by second messengers (cAMP, cGMP) and extranuclear signaling kinases (PKA, PKC, CaMKII), activates MAPK signal transduction cascade, phosphorylation of nuclear transcription factors (TFs), PRs/PR coactivators, and CREB. Progesterone and progestins, act via the Src kinase, interact with extranuclear PRs to activate MAPK cascade. Progesterone acting via the extranuclear PKA/MAPK/DARPP-32 pathway can cause a decrease in phosphatase activity and an increase in phosphorylation of PR and/or its coactivators. Mating stimuli (VCS) and dopamine D1 agonist can stimulate PKA activation. D1 agonist-stimulated PKA-mediated pathway phosphorylates DARPP-32, which inhibits PP1, leading to the activation of CREB/PR/coactivators. VCS-stimulated PKA activation can also interact with MAPK cascade. Neuropeptides, nucleotides, GnRH, and PGE2 can act through various receptor- and/or second messengers (cAMP, cGMP, NO) and transmit signals to the nuclear PRs or other TFs. Interactions between the signal transduction pathways may serve as an amplification mechanism to converge on nuclear TFs and/or coactivators to regulate gene transcription and translation to facilitate female reproductive behavior.
